Organism: Natrialba magadii ATCC 43099
Source: RegPrecise 3
Regulator type: Transcription factor
Regulation mode: repressor
Size: 3 genes in 3 operons
Method: comparative genomics reconstruction; positions are relative to the first gene's start codon

Regulated operons:
- thiC. Sites: TTATAATCTAGTAATAC at -30 (score 4.7); ATACAACCTAGTTATCC at -17 (score 4.7). Genes: thiC (Nmag_2593): Thiamin biosynthesis protein ThiC.
- thi4. Site: ATACCACCTAGTTGTAT at -15 (score 5.4). Genes: thi4 (Nmag_2419): Thiazole biosynthetic enzyme Thi4.
- tenA1. Sites: GTATAAGCAGATTATAG at -55 (score 4.1); ATAGCACTAGCTTATAT at -42 (score 4.4). Genes: tenA1 (Nmag_0869): Thiaminase II (EC 3.5.99.2).

Regulon: ThiR regulon
Biological process: Thiamine transport; Thiamine biosynthesis
Effector: Thiamine phosphate
Regulator family: [Other]
Regulator locus tag: Nmag_0434, Nmag_2413
Regulog: ThiR - Halobacteriales
